Flazasulfuron: biotransformation pathway (enviPath, EAWAG-SOIL)

Under aerobic conditions, flazasulfuron is moderately degraded with a half-life between 5 and 100 days. The major metabolite was DPTU. DTPU reached relatively high RA values up to 60% and degraded slowly with a half-life between 40 to 530 days. DTPP, formed by degradation of DTPU, HTPP, TPSA and ADMP were minor products, which all had a relatively slow degradation. Other identified minor products were HMTU (SSRE-006), HTPU (SSRE-020), GTPS (SSRE-018), HTF (SSRE-021) and DMPU (SSRE-003). Most of these compounds degraded moderately to fast. The metabolic pathway involved rearrangement of the sulfonylurea, resulting in the loss of S02 SO2 and hydrolysis reactions leading to non-extractable bound residues and 14CO2 as terminal products of the metabolism. The breakdown of flazasulfuron performed in sterilized soil described in studies suggested that the metabolism may have occurred without microbial activity. Flazasulfuron is mineralized to a smaller extent.